Reaction: AH2 + prostaglandin G2 = A + prostaglandin H2 + H2O
Not balanced or not checked.
Compounds:
- AH2 (MNXM1102421; seedM:cpd11610)
- prostaglandin G2 (MNXM1103934; chebi:82629), C20H31O6, charge -1, SMILES CCCCC[C@@H](/C=C/[C@@H]1[C@@H](C/C=C\CCCC(=O)[O-])[C@@H]2C[C@H]1OO2)OO
- A (MNXM35; chebi:13193), H4*, charge 0, SMILES [H][*]([H])([H])[H]
- prostaglandin H2 (MNXM730289; chebi:57405), C20H31O5, charge -1, SMILES CCCCC[C@H](O)/C=C/[C@@H]1[C@@H](C/C=C\CCCC(=O)[O-])[C@@H]2C[C@H]1OO2
- H2O (WATER; mnx:WATER), H2O, charge 0, SMILES [H]O[H]

The same reaction in each source database:
- ModelSEED: H2O + Prostaglandin H2 + A = PGG2 + AH2

Names: reduced acceptor:prostaglandin G2 oxidoreductase; R00073; prostaglandin-endoperoxide synthase
EC numbers: 1.14.99.1 (prostaglandin-endoperoxide synthase)
Source identifiers: ModelSEED rxn14018
MetaNetX MNXR189487
